One subsystem of Parageobacillus thermoglucosidasius NCIMB 11955 genome-scale model (BioModels BIOMD0000001084), a genome-scale metabolic model of Parageobacillus thermoglucosidasius: 10 reactions and 20 genes.

- H2O + L-Aspartate + Oxygen => Ammonium + H2O2 + Oxaloacetate in the cytosol. L-Aspartic acid:oxygen oxidoreductase (deaminating) (EC 1.4.3.2, 1.4.3.16), encoded by RTMO03769.
- 2-Oxoglutarate + L-Aspartate <=> L-Glutamate + Oxaloacetate in the cytosol. L-Aspartate:2-oxoglutarate aminotransferase (EC 2.6.1.1), encoded by RTMO03310 or RTMO04309.
- L-Phenylalanine + 2-Oxoglutarate <=> Phenylpyruvate + L-Glutamate in the cytosol. L-Phenylalanine:2-oxoglutarate aminotransferase (EC 2.6.1.57, 2.6.1.5, 2.6.1.9, 2.6.1.1), encoded by RTMO00246 or RTMO03134 or RTMO04309 or RTMO03795 or RTMO00859 or RTMO03310.
- L-Glutamate + 3-(4-Hydroxyphenyl)pyruvate <=> 2-Oxoglutarate + L-Tyrosine in the cytosol. L-tyrosine:2-oxoglutarate aminotransferase (EC 2.6.1.5, 2.6.1.57), encoded by RTMO00246 or RTMO04309 or RTMO03795 or RTMO00859 or RTMO03134 or RTMO03310.
- L-Glutamate + 3-(Imidazol-4-yl)-2-oxopropyl => 2-Oxoglutarate + L-Histidinol (hisp_c) in the cytosol. 5-Amino-2-oxopentanoate:2-oxoglutarate aminotransferase (EC 2.6.1.9), encoded by RTMO03795.
- L-Glutamate + 4-Methylthio-2-oxobutanoic => 2-Oxoglutarate + L-Methionine in the cytosol. aromatic-amino-acid transaminase (EC 2.6.1.57), encoded by RTMO00246 or RTMO00859 or RTMO03134.
- H2O + L-Phenylalanine + NAD+ => Ammonium + Phenylpyruvate + NADH + H+ in the cytosol. L-phenylalanine:NAD+ oxidoreductase (deaminating) (EC 1.4.1.20), encoded by RTMO00140.
- H2O + Succinate semialdehyde + NAD+ => Succinate + NADH + 2 H+ in the cytosol. succinate-semialdehyde:NAD+ oxidoreductase (EC 1.2.1.16, 1.2.1.24), encoded by RTMO01756 or RTMO01696 or RTMO00273.
- H2O + Succinate semialdehyde + NADP+ => Succinate + NADPH + 2 H+ in the cytosol. succinate-semialdehyde:NADP+ oxidoreductase (EC 1.2.1.16, 1.2.1.79), encoded by RTMO01756 or RTMO01696 or RTMO00273.
- NADH + H+ + Acetaldehyde <=> NAD+ + Ethanol in the cytosol. Alcohol dehydrogenase (ethanol) (EC 1.1.1.1), encoded by RTMO01820 or RTMO03537 or RTMO02838 or RTMO02777 or RTMO01391 or RTMO00469 or RTMO00911 or RTMO02626 or RTMO01824.

Genes: RTMO03310, RTMO04309, RTMO03769, RTMO00140, RTMO00246, RTMO03134, RTMO03795, RTMO00859, RTMO01756, RTMO01696, RTMO00273, RTMO01820, RTMO03537, RTMO02838, RTMO02777, RTMO01391, RTMO00469, RTMO00911, RTMO02626, RTMO01824

Subsystem: 00350 - Tyrosine metabolism